A compound

Properties:
- Formula: C89H99Cl2N9O33
- Exact mass: 1891.5722
- Mol weight: 1893.68

This compound is Teicoplanin A2-4.
KEGG compound C13610
Also called: Teichomycin A2 factor 4

Cross-references:
- CAS: 91032-37-0
- PubChem: 853972
- ChEBI: 34997
- NIKKAJI: J332.127D
